# Rimonabant Drug Metabolism (SMP0130781, PW132449)

Organism: Homo sapiens
Category: Metabolite Pathway / Metabolic

## Summary
Rimonabant is a drug that is not metabolized by the human body as determined by current research and biotransformer analysis. Rimonabant passes through the liver and is then excreted from the body mainly through the kidney.

## Proteins
Solute carrier organic anion transporter family member 1B1 (SLCO1B1, Q9Y6L6)

## Compounds and other labels in the diagram
Liver; Rimonabant

## References
PMID 29126136, PMID 10358072, PMID 10601278, PMID 10644574